Organism: Homo sapiens
Source: UniProt tissue, tissue

Members (2):
MAGED2, PKD2

Category: Thick ascending limb of the loop of Henle